per1b (ZFIN:ZDB-GENE-040419-1)
Organism: Danio rerio
Type: Gene Ontology causal activity model

Annotated activities:
- per1b acts causally upstream of or within dopaminergic neuron differentiation [mutant phenotype: PMID 25673850]
- per1b acts causally upstream of or within visual perception [mutant phenotype: PMID 29157002]
- per1b acts causally upstream of or within response to light stimulus [direct assay: PMID 18800057]
- per1b acts causally upstream of or within response to temperature stimulus [direct assay: PMID 18800057]
- per1b acts causally upstream of or within positive regulation of dopaminergic neuron differentiation [mutant phenotype: PMID 29157002]
- per1b acts causally upstream of or within retina development in camera-type eye [mutant phenotype: PMID 29157002]
- per1b acts causally upstream of or within regulation of circadian rhythm [mutant phenotype: PMID 25673850]